Pathway figure: Schematic of the chemotaxis signaling pathway in E. coli
Paper: Fundamental Constraints on the Abundances of Chemotaxis Proteins. Anne-Florence Bitbol, et al. Biophys J. 2015 Mar 10;108(5):1293-1305. PMC4375530, F1

Caption: Schematic of the chemotaxis signaling pathway in E. coli. The number of copies per cell is indicated for each protein in the pathway. For all proteins except FliM, these numbers correspond to the measurements by Li and Hazelbauer () on strain RP437 in rich medium. For FliM, they correspond to the measurements by Tang and Blair (), and Delalez et al. (), also in rich medium.
